FLACC1 (amyotrophic lateral sclerosis 2 (juvenile) chromosome region, candidate 12)
Signalling relations curated in SPIKE. Organism: Homo sapiens.

- Interacts with: SRC [PMID 17474147]; SULT2B1 (IP) [PMID 16189514]; PIK3R1 [PMID 17474147]